Mometasone
KEGG compound C07816

Properties:
Formula: C22H28Cl2O4
Exact mass: 426.1365
Mol weight: 427.36

Comment:
Same as: D08227

Cross-references:
CAS: 105102-22-5
PubChem: 10018
NIKKAJI: J536.076E
